MNXR133418: reaction in the MetaNetX namespace

Reaction: NADH + H(+) + 3-nitrobenzaldehyde = 3-nitrobenzyl alcohol + NAD(+)
Mass and charge balanced.
Compounds:
- NADH (MNXM10; chebi:57945), C21H27N7O14P2, charge -2, SMILES NC(=O)C1=CN([C@@H]2O[C@H](COP(=O)([O-])OP(=O)([O-])OC[C@H]3O[C@@H](N4C=NC5=C4N=CN=C5N)[C@H](O)[C@@H]3O)[C@@H](O)[C@H]2O)C=CC1
- H(+) (MNXM1; mnx:PROTON), H, charge 1, SMILES [H+]
- 3-nitrobenzaldehyde (MNXM36674; chebi:231487), C7H5NO3, charge 0, SMILES O=CC1=CC([N+](=O)[O-])=CC=C1
- 3-nitrobenzyl alcohol (MNXM36676; chebi:191016), C7H7NO3, charge 0, SMILES O=[N+]([O-])C1=CC=CC(CO)=C1
- NAD(+) (MNXM8; chebi:57540), C21H26N7O14P2, charge -1, SMILES NC(=O)C1=CC=C[N+]([C@@H]2O[C@H](COP(=O)([O-])OP(=O)([O-])OC[C@H]3O[C@@H](N4C=NC5=C4N=CN=C5N)[C@H](O)[C@@H]3O)[C@@H](O)[C@H]2O)=C1
EC numbers: 1.1.1.1 (alcohol dehydrogenase); 1.1.1.21 (aldose reductase); 1.2.1.24 (succinate-semialdehyde dehydrogenase (NAD(+)))

The same reaction in each source database:
- SABIO-RK 7665: NADH + H+ + m-Nitrobenzaldehyde = NAD+ + m-Nitrobenzyl alcohol
